Ortholog: NAD(P)H dehydrogenase (quinone)
KEGG ortholog K00355
Symbol: NQO1
EC: 1.6.5.2

Reactions catalysed
Menaquinone + H+ + NADH <=> Menaquinol + NAD+ (R02964)
Vitamin K + NADH + H+ <=> Reduced Vitamin K + NAD+ (R03643)
Phylloquinone + NADH + H+ <=> Phylloquinol + NAD+ (R03816)

Pathways
Ubiquinone and other terpenoid-quinone biosynthesis (map00130)
Metabolic pathways (map01100)
Biosynthesis of secondary metabolites (map01110)
Biosynthesis of cofactors (map01240)
Pathways in cancer (map05200)
Chemical carcinogenesis - reactive oxygen species (map05208)
Hepatocellular carcinoma (map05225)
Fluid shear stress and atherosclerosis (map05418)

Functional classification
Enzymes > 1. Oxidoreductases > 1.6  Acting on NADH or NADPH > 1.6.5  With a quinone or similar compound as acceptor > 1.6.5.2  NAD(P)H dehydrogenase (quinone)

Genes in model organisms
Homo sapiens (human): NQO1
Mus musculus (house mouse): Nqo1
Rattus norvegicus (rat): Nqo1
Danio rerio (zebrafish): nqo1
Pseudomonas aeruginosa PAO1: PA0853, PA1224, PA1225, PA4975

Cross-references
COG: COG2249
GO: 0003955

References
Jaiswal AK et al. Human dioxin-inducible cytosolic NAD(P)H:menadione oxidoreductase. cDNA sequence and localization of gene to chromosome 16. J Biol Chem 263:13572-8 (1988) PMID:2843525
Tie JK et al. Functional study of the vitamin K cycle in mammalian cells. Blood 117:2967-74 (2011) doi:10.1182/blood-2010-08-304303
Cui K et al. Subunit functional studies of NAD(P)H:quinone oxidoreductase with a heterodimer approach. Proc Natl Acad Sci U S A 92:1043-7 (1995) PMID:7862630
